# zfh1 (Zn finger homeodomain 1)

Organism: Drosophila melanogaster
Source: DroID transcription factor to gene interactions

Targets from REDfly-18-JAN-11 (1):
- eve (even skipped)

Targets from modENCODE-24-JAN-11 (509):
14-3-3zeta Abd-B AcCoAS Act5C Adar Adgf-A2 AGO1 Akt Alh AlkB alpha-Spec Amun AnxB11 AP-1mu AP-1sigma Aps ari-1 Arl4 arm aru Arv1 Asator Asciz asl ast
Asx Atet Atg8a atos Atpalpha ATPsynG Atxn7 aurA bcd bel ben BI-1 bif bin3 bocks brwl Bsg CalpA capt CBP Cdc37 Cdc42 Cdk12 Cdk4 Cdk8
cer cg CG10465 CG10543 CG10600 CG11151 CG11178 CG11825 CG12194 CG12341 CG12481 CG12483 CG12863 CG12896 CG12974 CG13029 CG13319 CG1354 CG13689 CG13896 CG14621 CG16721 CG16952 CG17068 CG17271
CG17528 CG17574 CG17883 CG1910 CG2182 CG2246 CG2310 CG2993 CG30389 CG3061 CG31064 CG31523 CG31715 CG31886 CG31909 CG31960 CG32182 CG32228 CG32280 CG32576 CG3281 CG33155 CG33177 CG33463 CG33474
CG3358 CG33679 CG34228 CG34279 CG3529 CG3558 CG3632 CG40045 CG4041 CG42239 CG42353 CG42542 CG42615 CG42699 CG42748 CG43367 CG44774 CG44838 CG4615 CG4860 CG4935 CG4968 CG4972 CG4995 CG5004
CG5355 CG5381 CG5390 CG5676 CG5708 CG5828 CG6345 CG7222 CG7326 CG7646 CG7785 CG7841 CG7881 CG8079 CG8173 CG8306 CG8312 CG8405 CG8414 CG8833 CG8907 CG9003 CG9030 CG9044 CG9166
CG9270 CG9586 CG9674 CG9775 CG9837 CG9921 Chc ci ck Cka CkIalpha CLIP-190 Cnot4 CoRest Cpsf160 CR31958 CrebB Crk crp Csp CtBP CTCF CtsF CtsL1 Cul3
cv CycG Cyp1 Cyp6a22 D d4 da dac dbo dbr dco DCP2 DCTN1-p150 DhpD Diedel disco dj-1beta Dlic dlt Dora Dp Dp1 Dph4 dpr19 dpr7
Dredd Drep2 Dsp1 dtn Dup99B dve e(y)3 E23 EcR egl eIF4G1 eIF5 emc EMC10 EndoGI Ent2 Eph ERp44 Fam92 FBgn0000556 FBgn0001981 FBgn0004364 FBgn0005630 FBgn0011571 FBgn0013984
FBgn0015393 FBgn0028519 FBgn0041203 FBgn0044510 FBgn0259700 FBgn0259979 FBgn0261613 FBgn0265434 Fem-1 Fip1 Fkbp59 for FoxK fs(1)h Fur2 Gapdh2 GATAd Gbeta13F Gbs-70E gish GluProRS Glut4EF Gp150 Gprk1 Graf
grn gro GstT4 gus gw gzl Hgsnat hh hid HmgZ Hmt4-20 homer Hph Hr39 Hr78 Hrb27C hrg hrm Hsc70-4 htk hts Idh3a IFT20 IFT57 insc
IntS3 IntS6 Ip6k jing Keap1 kis Klp31E kra kuk kune l(1)G0289 l(2)gl l(2)k01209 Lamp1 larp lectin-28C lft lilli Liprin-alpha Lk6 lncRNA:CR30055 lncRNA:CR32582 LpR2 Mad1 MAPk-Ak2
Mapmodulin mav MBD-like Mbs Mcr Mdh1 mdy mEFG1 MESK2 milt mirr Mkp3 Mnn1 Mob2 modSP mRpL2 mRpL41 mRpL53 mRpS16 mrt msb1l MTA1-like mtd Mtp Mtpalpha
mtSSB Muc14A Mvl mys ND-B14.7 Nep4 nero NetB NKAIN nonA Nop17l Nprl3 nsl1 NTPase numb nxf4 Oatp74D Obp99b oc Oda okr Oli Paip2 pall pan
par-1 Parg path Pcf11 PDZ-GEF Pep Pex14 Pex16 Pgant4 Pgant5 PGAP1 ph-d ph-p pho Pi3K21B PIG-K PIG-Q pk Pka-C1 pkaap Pkc98E PMCA PolA2 Ppa PPP1R15
PRL-1 Prx6b Prx6c ps Pten Ptp61F Ptp69D Ptp99A Ptpmeg2 Pur-alpha pxb pyd pzg Rab10 Rab4 RanBPM RapGAP1 RasGAP1 raskol raw Rcd-1 rdx Rgl Rho1 RhoGAP1A
RhoGEF2 rin RluA-1 Rme-8 Rnf11 RpL6 Rpn13 RpS20 Rsbp15 Rtel1 rtv rudhira S SAK salm Sap130 sax SCAR sd Sec23 SecS SelR Sema2a sgg sgll
SH3PX1 shg shn shot side-VII Sik3 skd SkpA Slmap Slu7 smash SmD1 Smox Snap25 Socs16D Sod1 sol sordd1 Sox14 sp3 spi Spindly spir Spn28Db spoon
Sps2 sqd sqh ssx step Stlk su(sable) Su(Tpl) Sur-8 Svil sxc TAF1C-like tai Tak1 tank Tao Tdg tefu thoc6 Tim17b1 tkv tna toc TP53INP Tpr2
Tpst TRAM trh Trl Trmt6 trn trx Trx2 Tsen54 Tsp86D tsr ttk twe U2af50 Ubi-p63E Ubr3 Ufd4 Unc-115a unk upSET UQCR-6.4 Usp14 Usp30 Utx uzip
Vha16-1 vsg wapl wcy wgn wts x16 Xrp1 Z600
